Olfr479 (MGI:MGI:3030313)
Organism: Mus musculus
Type: Gene Ontology causal activity model

Annotated activities:
- Or10ab4 acts causally upstream of or within sensory perception of smell [sequence alignment: PMID 14611657]
- Or10ab4 acts causally upstream of or within G protein-coupled receptor signaling pathway [sequence alignment: PMID 14611657]
- Or10ab4 has olfactory receptor activity [sequence alignment: PMID 14611657]
Other statements:
- Or10ab4 (located in membrane) [sequence alignment: PMID 14611657]